Organism: Mannheimia succiniciproducens (strain KCTC 0769BP / MBEL55E)

Sub-pathway: 5-aminolevulinate from L-glutamyl-tRNA(Glu)
Step 1 of 2: Glutamyl-tRNA reductase, gene hemA (MS1324), UniProt Q65SX9, EC 1.2.1.70
  (S)-4-amino-5-oxopentanoate + tRNA(Glu) + NADP(+) = L-glutamyl-tRNA(Glu) + NADPH + H(+) [RHEA:12344]
  Evidence for the pathway: by sequence model
Step 2 of 2: Glutamate-1-semialdehyde 2,1-aminomutase, gene hemL (MS0910), UniProt Q65U43, EC 5.4.3.8
  (S)-4-amino-5-oxopentanoate = 5-aminolevulinate [RHEA:14265]
  Cofactors: pyridoxal 5'-phosphate
  Location: Cytoplasm
  Evidence for the pathway: by sequence model

Sub-pathway: coproporphyrinogen-III from 5-aminolevulinate
Step 2 of 4: Porphobilinogen deaminase, gene hemC (MS0276), UniProt Q65VX7, EC 2.5.1.61
  4 porphobilinogen + H2O = hydroxymethylbilane + 4 NH4(+) [RHEA:13185]
  Cofactors: dipyrromethane
  Function: Tetrapolymerization of the monopyrrole PBG into the hydroxymethylbilane pre-uroporphyrinogen in several discrete steps.
  Evidence for the pathway: by sequence model
Step 4 of 4: Uroporphyrinogen decarboxylase, gene hemE (MS0183), UniProt Q65W70, EC 4.1.1.37
  uroporphyrinogen III + 4 H(+) = coproporphyrinogen III + 4 CO2 [RHEA:19865]
  Location: Cytoplasm
  Evidence for the pathway: by sequence model

Pathway: protoporphyrin-IX biosynthesis (porphyrin-containing compound metabolism) in Mannheimia succiniciproducens (strain KCTC 0769BP / MBEL55E).
